Organism: Oryza sativa subsp. japonica (Rice)

Member: Ent-copalyl diphosphate synthase 1, chloroplastic, gene CPS1 (Os02g0278700), UniProt Q6ET36, EC 5.5.1.13
  (2E,6E,10E)-geranylgeranyl diphosphate = ent-copalyl diphosphate [RHEA:14841]
  Cofactors: Mg(2+)
  Location: Plastid, chloroplast
  Function: Catalyzes the conversion of geranylgeranyl diphosphate to the gibberellin precursor ent-copalyl diphosphate.
Member: Ent-kaurene oxidase 2, gene CYP701A6 (Os06g0570100), UniProt Q5Z5R4, EC 1.14.14.86
  ent-kaur-16-ene + 3 reduced [NADPH--hemoprotein reductase] + 3 O2 => ent-kaur-16-en-19-oate + 3 oxidized [NADPH--hemoprotein reductase] + 4 H2O + 4 H(+) [RHEA:32323] PMID:22247270, PMID:22487175
  ent-kaur-16-ene + reduced [NADPH--hemoprotein reductase] + O2 => ent-kaur-16-en-19-ol + oxidized [NADPH--hemoprotein reductase] + H2O + H(+) [RHEA:13045] PMID:22247270, PMID:22487175
  ent-kaur-16-en-19-ol + reduced [NADPH--hemoprotein reductase] + O2 => ent-kaur-16-en-19-al + oxidized [NADPH--hemoprotein reductase] + 2 H2O + H(+) [RHEA:21304] PMID:22247270, PMID:22487175
  ent-kaur-16-en-19-al + reduced [NADPH--hemoprotein reductase] + O2 => ent-kaur-16-en-19-oate + oxidized [NADPH--hemoprotein reductase] + H2O + 2 H(+) [RHEA:10928] PMID:22247270, PMID:22487175
  Cofactors: heme
  Location: Membrane; Single-pass membrane protein
Member: Gibberellin 2-beta-dioxygenase 5, gene GA2OX5 (Os07g0103500), UniProt Q8LGZ9, EC 1.14.11.13
  gibberellin A1 + 2-oxoglutarate + O2 = gibberellin A8 + succinate + CO2 [RHEA:15005] PMID:18952778
  Cofactors: L-ascorbate, Fe(2+)
  Location: Cytoplasm. Nucleus
  Function: Catalyzes the 2-beta-hydroxylation of several biologically active gibberellins (GAs), leading to the homeostatic regulation of their endogenous level (PubMed:18952778, PubMed:24475234). Catabolism of GAs plays a central role in plant development (PubMed:18952778, PubMed:24475234). In vitro, converts GA12 and GA53 to the corresponding 2-beta-hydroxylated products GA110 and GA97, respectively (PubMed:18952778).
  Evidence for the pathway: curator inference
Member: Gibberellin 3-beta-dioxygenase 1, gene GA3OX1 (Os05g0178100), UniProt Q6AT12, EC 1.14.11.15
  gibberellin A20 + 2-oxoglutarate + O2 = gibberellin A1 + succinate + CO2 [RHEA:10104] PMID:11438692
  Cofactors: L-ascorbate, Fe(2+)
  Function: Catalyzes the 3-beta-hydroxylation of the inactive gibberellin precursors, leading to the formation of bioactive gibberellins. In vitro, converts the precursors GA20, GA5, GA44 and GA9 to the corresponding 3-beta-hydroxylated bioactive products GA1, GA3, GA38 and GA4, respectively. Involved in the production of bioactive GA for vegetative growth and development. May possess 2,3-desaturase activity, catalyzing the conversion of GA9 to 2,3-dehydro-GA9, and GA20 to GA5 (2,3-dehydro GA20). May possess 2-beta-hydroxylase activity, catalyzing the conversion of GA1 and GA4 to the corresponding 2-beta-hydroxylated products GA8 and GA34, respectively.
  Evidence for the pathway: curator inference
Member: Gibberellin 3-beta-dioxygenase 2, gene GA3OX2 (Os01g0177400), UniProt Q9FU53, EC 1.14.11.15
  gibberellin A20 + 2-oxoglutarate + O2 = gibberellin A1 + succinate + CO2 [RHEA:10104] PMID:11438692
  Cofactors: L-ascorbate, Fe(2+)
  Evidence for the pathway: curator inference
Member: Ent-kaurenoic acid oxidase, gene KAO (Os06g0110000), UniProt Q5VRM7, EC 1.14.14.107
  ent-kaur-16-en-19-oate + 3 reduced [NADPH--hemoprotein reductase] + 3 O2 => gibberellin A12 + 3 oxidized [NADPH--hemoprotein reductase] + 4 H2O + 4 H(+) [RHEA:33219]
  ent-kaur-16-en-19-oate + reduced [NADPH--hemoprotein reductase] + O2 => ent-7alpha-hydroxykaur-16-en-19-oate + oxidized [NADPH--hemoprotein reductase] + H2O + H(+) [RHEA:19241]
  ent-7alpha-hydroxykaur-16-en-19-oate + reduced [NADPH--hemoprotein reductase] + O2 => gibberellin A12 aldehyde + oxidized [NADPH--hemoprotein reductase] + 2 H2O + H(+) [RHEA:22904]
  gibberellin A12 aldehyde + reduced [NADPH--hemoprotein reductase] + O2 => gibberellin A12 + oxidized [NADPH--hemoprotein reductase] + H2O + 2 H(+) [RHEA:22700]
  Cofactors: heme
  Location: Endoplasmic reticulum membrane; Single-pass membrane protein
  Evidence for the pathway: curator inference
Member: Ent-kaur-16-ene synthase, chloroplastic, gene KS1 (Os04g0611800), UniProt Q0JA82, EC 4.2.3.19
  ent-copalyl diphosphate = ent-kaur-16-ene + diphosphate [RHEA:22220] PMID:17456599
  Cofactors: Mg(2+)
  Location: Plastid, chloroplast
  Function: Catalyzes the conversion of ent-copalyl diphosphate to the gibberellin precursor ent-kaur-16-ene.

Pathway: gibberellin biosynthesis (plant hormone biosynthesis) in Oryza sativa subsp. japonica (Rice).
